ODC1 (ornithine decarboxylase 1)
Signalling relations curated in SPIKE. Organism: Homo sapiens.

- Upstream: TP53 activates (+) ODC1 by transcription regulation. Automated transfer [Riley 2008, PMID 18431400]
- Upstream: AR activates (+) ODC1 by transcription regulation [Bai 1998, PMID 9570735]
- Upstream: MYC activates (+) ODC1 by transcription regulation [Schuhmacher 2001, PMID 11139609]
- Interacts with: OAZ1 (IP) [PMID 16713569]; SMAD3 [PMID 15527767]; OAZ2 (Y2H) [PMID 17145710, 17353931]